SUCLG1 (Homo sapiens): relations recorded in Recon X
Pathway Commons derived these pairs by rule from the database's reactions. Any PMIDs belong to those reactions, and may not test the pair.

SUCLG1 catalyses a step that follows the step catalysed by ACAA2 [PMID 7649996, 7775433, 7923814, 9469587, 9568246, 9765291 and 8 more]; ACAT1 [PMID 676035, 9765291, 13783048]; ACOT2 [PMID 9153233, 9765291, 10092594, 10578051, 10817395, 10944470 and 6 more]; ACOT7 [PMID 9153233, 9765291, 10092594, 10578051, 10817395, 10944470 and 6 more]; ACSL1 [PMID 9765291, 9784915, 10479480, 10675551, 11707336, 13783048]; ACSL3 [PMID 9765291, 9784915, 10479480, 10675551, 11707336, 13783048]; ACSL4 [PMID 9765291, 9784915, 10479480, 10675551, 11707336, 13783048]; ACSL5 [PMID 9765291, 9784915, 10479480, 10675551, 11707336, 13783048]; ADH1A [PMID 9765291, 13783048]; ADH1B [PMID 9765291, 13783048]; ADH1C [PMID 9765291, 13783048]; ADH4 [PMID 9765291, 13783048]; ADH5 [PMID 9765291, 13783048]; ADH6 [PMID 9765291, 13783048]; ADH7 [PMID 9765291, 13783048]; ALAS1 [PMID 2263504, 9765291, 13783048]; ALAS2 [PMID 2263504, 9765291, 13783048]; BCKDHB [PMID 2699399, 9665099, 9765291, 13783048]; CPT2 [PMID 9765291, 13783048]; CRAT [PMID 3759988, 9765291, 11257506, 13783048]; CS [PMID 9765291, 9933076, 13783048, 16006620]; DLD [PMID 1542694, 8076640, 9765290, 9765291, 10727444, 11477096 and 8 more]; DLST [PMID 1542694, 8076640, 9765290, 9765291, 10727444, 11477096 and 8 more]; ECHS1 [PMID 8188708, 9765291, 11580916, 13783048]; ENPP1 [PMID 1121274, 1679347, 3194209, 6378901, 8241273, 9765291 and 1 more].
SUCLG1 catalyses a step that follows the step catalysed by ENTPD1 [PMID 7592562, 9765291, 11923312, 11994049, 13163064, 13783048 and 1 more]; ENTPD3 [PMID 7592562, 9765291, 11923312, 11994049, 13163064, 13783048 and 1 more]; ENTPD8 [PMID 7592562, 9765291, 11923312, 11994049, 13163064, 13783048 and 1 more]; FASN [PMID 4424886, 4441366, 5099217, 8329439, 9765291, 10585886 and 3 more]; FDFT1 [PMID 656447, 3190233, 7616245, 7814412, 9765291]; GCAT [PMID 2263504, 9765291, 10712613, 13783048]; GLYAT [PMID 657530, 3707752, 9765291, 10079066, 10903396, 11406611 and 1 more]; HADHB [PMID 7649996, 7775433, 7923814, 9469587, 9568246, 9765291 and 8 more]; HMGCS2 [PMID 7893153, 9765291, 13783048]; LDHA [PMID 4066712, 7814412, 9765291]; LDHAL6B [PMID 4066712, 7814412, 9765291]; LDHB [PMID 4066712, 7814412, 9765291]; MCAT [PMID 9765291, 12882974, 13783048]; MCCC1 [PMID 7059658, 9765291, 13783048]; MCCC2 [PMID 7059658, 9765291, 13783048]; MMUT [PMID 2567699, 8990001, 9765290, 9765291, 10727444, 12438653 and 10 more]; NAGS [PMID 7126172, 8898873, 9765291, 12459178, 12594532, 13783048]; OGDH [PMID 1542694, 8076640, 9765290, 9765291, 10727444, 11477096 and 8 more]; OXCT1 [PMID 9765291, 10964512, 11756565]; OXCT2 [PMID 9765291, 10964512, 11756565]; PANK1 [PMID 1121274, 1679347, 3194209, 6378901, 8241273, 9765291 and 1 more]; PANK2 [PMID 1121274, 1679347, 3194209, 6378901, 8241273, 9765291 and 1 more]; PANK3 [PMID 1121274, 1679347, 3194209, 6378901, 8241273, 9765291 and 1 more]; PANK4 [PMID 1121274, 1679347, 3194209, 6378901, 8241273, 9765291 and 1 more]; PDHX [PMID 1542694, 9765291].
SUCLG1 catalyses a step that follows the step catalysed by SCD [PMID 8076640, 9620315, 9765291, 13783048]; SCD5 [PMID 8076640, 9620315, 9765291, 13783048]; SCP2 [PMID 9765291, 10706581, 13783048]; SDHA [PMID 6945861, 9765291]; SDHB [PMID 6945861, 9765291]; SDHC [PMID 6945861, 9765291]; SDHD [PMID 6945861, 9765291]; SDS [PMID 34392, 6151837, 7696329, 9765291, 11322891, 12545200 and 2 more]; SLC25A10 [PMID 9765291, 14598172]; SLC25A16 [PMID 9765291, 13783048, 14598172]; SPR [PMID 1735445, 1988962, 2355017, 6361812, 7892212, 9765291 and 1 more]; SUCLA2 [PMID 9765291, 13783048]; SUCLG2 [PMID 9765291, 13783048]; TUBA8 [PMID 8188708, 9765291, 11580916, 13783048]; UROD [PMID 4424886, 4441366, 5099217, 8329439, 9765291, 10585886 and 1 more].
SUCLG1 catalyses a step that precedes the step catalysed by ABCD1 [PMID 9765291, 14598172]; ACAA2 [PMID 7649996, 7775433, 7923814, 9469587, 9568246, 9765291 and 10 more]; ACADM [PMID 2565344, 3035565, 9765291, 9819701, 13783048, 20195903 and 1 more]; ACADS [PMID 2565344, 3035565, 9765291, 13783048, 20195903, 20490924]; ACADVL [PMID 9765291, 13783048, 20195903, 20490924]; ACAT1 [PMID 676035, 3709573, 9765290, 9765291, 10727444, 13181903 and 6 more]; ACOT2 [PMID 9153233, 9765291, 10092594, 10578051, 10817395, 10944470 and 6 more]; ACOT7 [PMID 9153233, 9765291, 10092594, 10578051, 10817395, 10944470 and 6 more]; ACSL1 [PMID 9765291, 9784915, 10479480, 10675551, 11707336, 13783048]; ACSL3 [PMID 9765291, 9784915, 10479480, 10675551, 11707336, 13783048]; ACSL4 [PMID 9765291, 9784915, 10479480, 10675551, 11707336, 13783048]; ACSL5 [PMID 9765291, 9784915, 10479480, 10675551, 11707336, 13783048]; ACSM1 [PMID 3297476, 9765290, 9765291, 10434065, 10727444, 11470804 and 7 more]; ACSS1 [PMID 4326157, 9765290, 9765291, 10727444, 11150295, 13181903 and 7 more]; ADH1A [PMID 9765291, 13783048]; ADH1B [PMID 9765291, 13783048]; ADH1C [PMID 9765291, 13783048]; ADH4 [PMID 9765291, 13783048]; ADH5 [PMID 9765291, 13783048]; ADH6 [PMID 9765291, 13783048]; ADH7 [PMID 9765291, 13783048]; ALAS1 [PMID 2263504, 9765291]; ALAS2 [PMID 2263504, 9765291]; ALDH6A1 [PMID 1527093, 6418146, 9765290, 9765291, 10727444, 10947204 and 6 more]; BCKDHA [PMID 1429740, 2188967, 2914958, 7918575, 9765290, 9765291 and 10 more].
SUCLG1 catalyses a step that precedes the step catalysed by BCKDHB [PMID 1429740, 2188967, 2699399, 2914958, 7918575, 9665099 and 12 more]; CPT2 [PMID 1528846, 1988962, 7711730, 9765290, 9765291, 10727444 and 7 more]; CRAT [PMID 3759988, 9765291, 11257506, 13783048]; DBT [PMID 1429740, 2188967, 2914958, 7918575, 9765290, 9765291 and 10 more]; DLD [PMID 1429740, 1542694, 2188967, 2914958, 3174635, 7918575 and 23 more]; DLST [PMID 1542694, 2188967, 8076640, 9727038, 9765290, 9765291 and 13 more]; ECHS1 [PMID 9765291, 13783048, 20195903, 20490924]; ENPP1 [PMID 1121274, 1679347, 3194209, 6378901, 8241273, 9765291 and 1 more]; ENTPD1 [PMID 7592562, 9765291, 13783048]; ENTPD3 [PMID 7592562, 9765291, 13783048]; ENTPD8 [PMID 7592562, 9765291, 13783048]; FASN [PMID 4424886, 4441366, 5099217, 8329439, 9765291, 10585886 and 3 more]; FDFT1 [PMID 656447, 3190233, 7616245, 7814412, 9765291]; GCAT [PMID 2263504, 3536927, 9765290, 9765291, 10712613, 10727444 and 6 more]; GLYAT [PMID 657530, 3707752, 9765291, 10079066, 10903396, 11406611 and 1 more]; GMPS [PMID 4073493, 9765291, 13783048]; HADH [PMID 9765291, 13783048, 20195903, 20490924]; HADHB [PMID 1550553, 7649996, 7775433, 7923814, 9469587, 9568246 and 18 more]; LDHA [PMID 4066712, 7814412, 9765291]; LDHAL6B [PMID 4066712, 7814412, 9765291]; LDHB [PMID 4066712, 7814412, 9765291]; MCAT [PMID 9765291, 12882974, 13783048]; MCCC1 [PMID 7059658, 9765291, 13783048]; MCCC2 [PMID 7059658, 9765291, 13783048]; MMUT [PMID 8990001, 9765291].
SUCLG1 catalyses a step that precedes the step catalysed by NAGS [PMID 7126172, 8898873, 9765291, 12459178, 12594532, 13783048]; OGDH [PMID 1542694, 8076640, 9765290, 9765291, 10727444, 11477096 and 9 more]; OXCT1 [PMID 9765291, 10964512, 11756565]; OXCT2 [PMID 9765291, 10964512, 11756565]; PANK1 [PMID 1121274, 1679347, 3194209, 6378901, 8241273, 9765291 and 1 more]; PANK2 [PMID 1121274, 1679347, 3194209, 6378901, 8241273, 9765291 and 1 more]; PANK3 [PMID 1121274, 1679347, 3194209, 6378901, 8241273, 9765291 and 1 more]; PANK4 [PMID 1121274, 1679347, 3194209, 6378901, 8241273, 9765291 and 1 more]; PDHA1 [PMID 3174635, 9045657, 9765290, 9765291, 10727444, 12372595 and 8 more]; PDHA2 [PMID 3174635, 9045657, 9765290, 9765291, 10727444, 12372595 and 8 more]; PDHB [PMID 3174635, 9045657, 9765290, 9765291, 10727444, 12372595 and 8 more]; PDHX [PMID 1542694, 3174635, 9045657, 9765290, 9765291, 10727444 and 9 more]; SCD [PMID 8076640, 9620315, 9765291, 13783048]; SCD5 [PMID 8076640, 9620315, 9765291, 13783048]; SCP2 [PMID 9765291, 10706581, 13783048]; SDHA [PMID 6945861, 8682198, 9765290, 9765291, 10727444, 13181903 and 17 more]; SDHB [PMID 6945861, 8682198, 9765290, 9765291, 10727444, 13181903 and 17 more]; SDHC [PMID 6945861, 8682198, 9765290, 9765291, 10727444, 13181903 and 17 more]; SDHD [PMID 6945861, 8682198, 9765290, 9765291, 10727444, 13181903 and 17 more]; SLC25A10 [PMID 9765291, 14598172]; SLC25A16 [PMID 9765291, 13783048, 14598172]; SPR [PMID 1735445, 1988962, 2355017, 6361812, 7892212, 9765291 and 1 more]; UROD [PMID 4424886, 4441366, 5099217, 8329439, 9765291, 10585886 and 1 more].
SUCLG1 controls consumption of coenzyme A(4-) [PMID 9765291, 13783048]; itaconate(2-) [PMID 13783048]; itaconyl-CoA(5-) [PMID 13783048]; mesaconate(2-) [PMID 13783048]; mesaconyl-CoA [PMID 13783048]; succinate(2-) [PMID 9765291]; succinyl-CoA(5-) [PMID 9765290, 9765291, 10727444, 13181903, 15234968, 15877282 and 3 more].
SUCLG1 controls production of coenzyme A(4-) [PMID 9765290, 9765291, 10727444, 13181903, 13783048, 15234968 and 4 more]; itaconate(2-) [PMID 13783048]; itaconyl-CoA(5-) [PMID 13783048]; mesaconate(2-) [PMID 13783048]; mesaconyl-CoA [PMID 13783048]; succinate(2-) [PMID 9765290, 9765291, 10727444, 13181903, 15234968, 15877282 and 3 more]; succinyl-CoA(5-) [PMID 9765291].
SUCLG1 is in a complex with SUCLA2 [PMID 14681455, 15234968, 32627745]; SUCLG2 [PMID 14681455, 15234968, 32627745].